Organism: Escherichia coli (strain K12)

Sub-pathway: N(1)-(5-phospho-D-ribosyl)glycinamide from 5-phospho-alpha-D-ribose 1-diphosphate
Step 1 of 2: Amidophosphoribosyltransferase, gene purF (b2312), UniProt P0AG16, EC 2.4.2.14
  5-phospho-beta-D-ribosylamine + L-glutamate + diphosphate = 5-phospho-alpha-D-ribose 1-diphosphate + L-glutamine + H2O [RHEA:14905] PMID:372191
  Cofactors: Mg(2+)
  Regulation: Inhibited by iodoacetamide and by the glutamine analogs chloroketone and DON.
  Function: Catalyzes the formation of phosphoribosylamine from phosphoribosylpyrophosphate (PRPP) and glutamine. Can also use NH(3) in place of glutamine.
  Evidence for the pathway: experimental (PMID:372191)
Step 2 of 2: Phosphoribosylamine--glycine ligase, gene purD (b4005), UniProt P15640, EC 6.3.4.13
  5-phospho-beta-D-ribosylamine + glycine + ATP <=> N(1)-(5-phospho-beta-D-ribosyl)glycinamide + ADP + phosphate + H(+) [RHEA:17453] PMID:2182115
  Cofactors: Mg(2+), Mn(2+)
  Evidence for the pathway: curator inference (PMID:2182115)

Sub-pathway: N(2)-formyl-N(1)-(5-phospho-D-ribosyl)glycinamide from N(1)-(5-phospho-D-ribosyl)glycinamide (10-formyl THF route)
Step 1 of 1: Phosphoribosylglycinamide formyltransferase, gene purN (b2500), UniProt P08179, EC 2.1.2.2
  N(1)-(5-phospho-beta-D-ribosyl)glycinamide + (6R)-10-formyltetrahydrofolate = N(2)-formyl-N(1)-(5-phospho-beta-D-ribosyl)glycinamide + (6S)-5,6,7,8-tetrahydrofolate + H(+) [RHEA:15053] PMID:2185839, PMID:350869
  Regulation: Inhibited by N10-(bromoacetyl)-5,8-dideazafolate.
  Function: Catalyzes the transfer of a formyl group from 10-formyltetrahydrofolate to 5-phospho-ribosyl-glycinamide (GAR), producing 5-phospho-ribosyl-N-formylglycinamide (FGAR) and tetrahydrofolate.
  Evidence for the pathway: experimental (PMID:8688421)

Sub-pathway: N(2)-formyl-N(1)-(5-phospho-D-ribosyl)glycinamide from N(1)-(5-phospho-D-ribosyl)glycinamide (formate route)
Step 1 of 1: Formate-dependent phosphoribosylglycinamide formyltransferase, gene purT (b1849), UniProt P33221, EC 6.3.1.21
  N(1)-(5-phospho-beta-D-ribosyl)glycinamide + formate + ATP => N(2)-formyl-N(1)-(5-phospho-beta-D-ribosyl)glycinamide + ADP + phosphate + H(+) [RHEA:24829] PMID:8117714, PMID:8501063, PMID:9184151
  acetate + ATP = acetyl phosphate + ADP [RHEA:11352] PMID:8117714, PMID:9184151
  carbamate + ATP = carbamoyl phosphate + ADP [RHEA:30755] PMID:9184151
  Function: Involved in the de novo purine biosynthesis (PubMed:8117714, PubMed:8501063, PubMed:9184151). Catalyzes the transfer of formate to 5-phospho-ribosyl-glycinamide (GAR), producing 5-phospho-ribosyl-N-formylglycinamide (FGAR) (PubMed:8117714, PubMed:8501063, PubMed:9184151). Formate is provided by PurU via hydrolysis of 10-formyl-tetrahydrofolate (PubMed:8226647). PurT is also able to cleave acetyl phosphate and carbamoyl phosphate to produce ATP with acetate and carbamate, respectively (PubMed:8117714, PubMed:9184151).
  Evidence for the pathway: curator inference (PMID:8117714, PMID:8501063, PMID:9184151)

Sub-pathway: 5-amino-1-(5-phospho-D-ribosyl)imidazole from N(2)-formyl-N(1)-(5-phospho-D-ribosyl)glycinamide
Step 1 of 2: Phosphoribosylformylglycinamidine synthase, gene purL (b2557), UniProt P15254, EC 6.3.5.3
  N(2)-formyl-N(1)-(5-phospho-beta-D-ribosyl)glycinamide + L-glutamine + ATP + H2O = 2-formamido-N(1)-(5-O-phospho-beta-D-ribosyl)acetamidine + L-glutamate + ADP + phosphate + H(+) [RHEA:17129] PMID:2659070
  Location: Cytoplasm
  Function: Phosphoribosylformylglycinamidine synthase involved in the purines biosynthetic pathway. Catalyzes the ATP-dependent conversion of formylglycinamide ribonucleotide (FGAR) and glutamine to yield formylglycinamidine ribonucleotide (FGAM) and glutamate.
  Evidence for the pathway: by sequence model
Step 2 of 2: Phosphoribosylformylglycinamidine cyclo-ligase, gene purM (b2499), UniProt P08178, EC 6.3.3.1
  2-formamido-N(1)-(5-O-phospho-beta-D-ribosyl)acetamidine + ATP = 5-amino-1-(5-phospho-beta-D-ribosyl)imidazole + ADP + phosphate + H(+) [RHEA:23032] PMID:3530323
  Location: Cytoplasm
  Evidence for the pathway: curator inference (PMID:3530323)

Sub-pathway: 5-amino-1-(5-phospho-D-ribosyl)imidazole-4-carboxylate from 5-amino-1-(5-phospho-D-ribosyl)imidazole (N5-CAIR route)
Step 1 of 2: N5-carboxyaminoimidazole ribonucleotide synthase, gene purK (b0522), UniProt P09029, EC 6.3.4.18
  5-amino-1-(5-phospho-beta-D-ribosyl)imidazole + hydrogencarbonate + ATP = 5-carboxyamino-1-(5-phospho-D-ribosyl)imidazole + ADP + phosphate + 2 H(+) [RHEA:19317] PMID:8117684
  Evidence for the pathway: experimental (PMID:8117684)
Step 2 of 2: N5-carboxyaminoimidazole ribonucleotide mutase, gene purE (b0523), UniProt P0AG18, EC 5.4.99.18
  5-carboxyamino-1-(5-phospho-D-ribosyl)imidazole + H(+) = 5-amino-1-(5-phospho-D-ribosyl)imidazole-4-carboxylate [RHEA:13193] PMID:10074353, PMID:8117684
  Function: Catalyzes the conversion of N5-carboxyaminoimidazole ribonucleotide (N5-CAIR) to 4-carboxy-5-aminoimidazole ribonucleotide (CAIR).
  Evidence for the pathway: experimental (PMID:8117684)

Sub-pathway: 5-amino-1-(5-phospho-D-ribosyl)imidazole-4-carboxamide from 5-amino-1-(5-phospho-D-ribosyl)imidazole-4-carboxylate
Step 1 of 2: Phosphoribosylaminoimidazole-succinocarboxamide synthase, gene purC (b2476), UniProt P0A7D7, EC 6.3.2.6
  5-amino-1-(5-phospho-D-ribosyl)imidazole-4-carboxylate + L-aspartate + ATP = (2S)-2-[5-amino-1-(5-phospho-beta-D-ribosyl)imidazole-4-carboxamido]succinate + ADP + phosphate + 2 H(+) [RHEA:22628] PMID:1534690
Step 2 of 2: Adenylosuccinate lyase, gene purB (b1131), UniProt P0AB89, EC 4.3.2.2
  N(6)-(1,2-dicarboxyethyl)-AMP => fumarate + AMP [RHEA:16853] PMID:17531264
  (2S)-2-[5-amino-1-(5-phospho-beta-D-ribosyl)imidazole-4-carboxamido]succinate => 5-amino-1-(5-phospho-beta-D-ribosyl)imidazole-4-carboxamide + fumarate [RHEA:23920] PMID:17531264
  (2S)-2-amino-2'-deoxyadenylo-succinate => dZMP + fumarate [RHEA:67636] PMID:33926954
  Function: Catalyzes two reactions in de novo purine nucleotide biosynthesis. Catalyzes the breakdown of 5-aminoimidazole- (N-succinylocarboxamide) ribotide (SAICAR or 2-[5-amino-1-(5-phospho-beta-D-ribosyl)imidazole-4-carboxamido]succinate) to 5-aminoimidazole-4-carboxamide ribotide (AICAR or 5-amino-1-(5-phospho-beta-D-ribosyl)imidazole-4-carboxamide) and fumarate, and of adenylosuccinate (ADS or N(6)-(1,2-dicarboxyethyl)-AMP) to adenosine monophosphate (AMP) and fumarate.
  Function: (Microbial infection) Catalyzes the conversion of 2-amino-2'-deoxyadenylo-succinate to dZMP and fumarate, when the bacterium is infected by a phage that produces the substrate of this reaction, a step in the synthesis of dZTP (2-amino-2'-deoxyadenosine 5'-triphosphate), which is a nucleotide then used by the phage as a DNA polymerase substrate.
  Evidence for the pathway: curator inference (PMID:17531264)

Sub-pathway: 5-formamido-1-(5-phospho-D-ribosyl)imidazole-4-carboxamide from 5-amino-1-(5-phospho-D-ribosyl)imidazole-4-carboxamide (10-formyl THF route)
Step 1 of 1: Bifunctional purine biosynthesis protein PurH, gene purH (b4006), UniProt P15639, EC 2.1.2.3, 3.5.4.10
  (6R)-10-formyltetrahydrofolate + 5-amino-1-(5-phospho-beta-D-ribosyl)imidazole-4-carboxamide = 5-formamido-1-(5-phospho-D-ribosyl)imidazole-4-carboxamide + (6S)-5,6,7,8-tetrahydrofolate [RHEA:22192]
  IMP + H2O = 5-formamido-1-(5-phospho-D-ribosyl)imidazole-4-carboxamide [RHEA:18445]

Sub-pathway: IMP from 5-formamido-1-(5-phospho-D-ribosyl)imidazole-4-carboxamide
Step 1 of 1: Bifunctional purine biosynthesis protein PurH, gene purH (b4006), UniProt P15639, EC 2.1.2.3, 3.5.4.10
  (6R)-10-formyltetrahydrofolate + 5-amino-1-(5-phospho-beta-D-ribosyl)imidazole-4-carboxamide = 5-formamido-1-(5-phospho-D-ribosyl)imidazole-4-carboxamide + (6S)-5,6,7,8-tetrahydrofolate [RHEA:22192]
  IMP + H2O = 5-formamido-1-(5-phospho-D-ribosyl)imidazole-4-carboxamide [RHEA:18445]

Sub-pathway: formate from 10-formyl-5,6,7,8-tetrahydrofolate
Step 1 of 1: Formyltetrahydrofolate deformylase, gene purU (b1232), UniProt P37051, EC 3.5.1.10
  (6R)-10-formyltetrahydrofolate + H2O = (6S)-5,6,7,8-tetrahydrofolate + formate + H(+) [RHEA:19833] PMID:7868604
  Regulation: Activated by methionine, inhibited by glycine.
  Evidence for the pathway: experimental (PMID:7868604)

Pathway: IMP biosynthesis via de novo pathway (purine metabolism) in Escherichia coli (strain K12).
